# clumping factor B
KEGG ortholog K14192
Symbol: clfB

Pathways:
Staphylococcus aureus infection (map05150)

References:
Walsh EJ et al. Clumping factor B, a fibrinogen-binding MSCRAMM (microbial surface components recognizing adhesive matrix molecules) adhesin of Staphylococcus aureus, also binds to the tail region of type I cytokeratin 10. J Biol Chem 279:50691-9 (2004) doi:10.1074/jbc.M408713200
Corrigan RM et al. Surface proteins that promote adherence of Staphylococcus aureus to human desquamated nasal epithelial cells. BMC Microbiol 9:22 (2009) doi:10.1186/1471-2180-9-22
